Ccn1 (MGI:MGI:88613)
GO-CAM causal activity model. Organism: Mus musculus.

Annotated activities:
- Ccn1 has extracellular matrix binding [direct assay: PMID 18757743]
- Ccn1 has integrin binding [direct assay: PMID 12826661]
- Ccn1 acts causally upstream of or within chondroblast differentiation (occurs in limb; results in acquisition of features of chondroblast) [direct assay: PMID 9441684]
- Ccn1 acts causally upstream of or within positive regulation of cartilage development [mutant phenotype: PMID 9441684]
- Ccn1 acts causally upstream of or within apoptotic process involved in heart morphogenesis (occurs in atrioventricular endocardial cushion) [mutant phenotype: PMID 17023674]
- Ccn1 acts causally upstream of or within intussusceptive angiogenesis (results in formation of anatomical entity extraembryonic component) [mutant phenotype: PMID 12446788]
- Ccn1 acts causally upstream of or within negative regulation of apoptotic process [mutant phenotype: PMID 17023674]
- Ccn1 acts causally upstream of or within chorio-allantoic fusion [mutant phenotype: PMID 12446788]
- Ccn1 acts causally upstream of or within positive regulation of cell differentiation (occurs in limb) [direct assay: PMID 9441684]
- Ccn1 acts causally upstream of or within osteoblast differentiation [genetic interaction: PMID 16581771]
- Ccn1 acts causally upstream of or within cell adhesion [direct assay: PMID 12826661]
- Ccn1 acts causally upstream of or within obsolete positive regulation of cysteine-type endopeptidase activity [genetic interaction: PMID 19364818]
- Ccn1 acts causally upstream of or within reactive oxygen species metabolic process [direct assay: PMID 19364818]
- Ccn1 acts causally upstream of or within labyrinthine layer blood vessel development (results in development of extraembryonic component) [mutant phenotype: PMID 12446788]
- Ccn1 acts causally upstream of or within atrial septum morphogenesis [mutant phenotype: PMID 17023674]
- Ccn1 acts causally upstream of or within positive regulation of phospholipase activity [direct assay: PMID 19364818]
- Ccn1 acts causally upstream of or within positive regulation of cell migration [direct assay: PMID 16581771]
- Ccn1 acts causally upstream of or within extracellular matrix organization [direct assay: PMID 18757743]
- Ccn1 acts causally upstream of or within positive regulation of apoptotic process [genetic interaction: PMID 19364818]
- Ccn1 acts causally upstream of or within cell-cell adhesion [direct assay: PMID 9441684]
- Ccn1 acts causally upstream of or within positive regulation of ceramide biosynthetic process [direct assay: PMID 19364818]
- Ccn1 acts causally upstream of or within atrioventricular valve morphogenesis [mutant phenotype: PMID 17023674]
- Ccn1 acts causally upstream of or within ventricular septum development (results in development of interventricular septum) [mutant phenotype: PMID 17023674]
- Ccn1 acts causally upstream of or within positive regulation of cell-substrate adhesion [direct assay: PMID 18757743]